Organism: Burkholderia pseudomallei (strain 1710b)

Sub-pathway: pyridoxal 5'-phosphate from pyridoxal
Step 1 of 1: Pyridoxal kinase PdxY, gene pdxY (BURPS1710b_2863), UniProt Q3JQA6, EC 2.7.1.35
  pyridoxal + ATP = pyridoxal 5'-phosphate + ADP + H(+) [RHEA:10224]
  Cofactors: Mg(2+)
  Function: Pyridoxal kinase involved in the salvage pathway of pyridoxal 5'-phosphate (PLP). Catalyzes the phosphorylation of pyridoxal to PLP.
  Evidence for the pathway: by sequence model

Sub-pathway: pyridoxal 5'-phosphate from pyridoxamine 5'-phosphate
Step 1 of 1: Pyridoxine/pyridoxamine 5'-phosphate oxidase, gene pdxH (BURPS1710b_1061), UniProt Q3JVD0, EC 1.4.3.5
  pyridoxamine 5'-phosphate + O2 + H2O = pyridoxal 5'-phosphate + H2O2 + NH4(+) [RHEA:15817]
  pyridoxine 5'-phosphate + O2 = pyridoxal 5'-phosphate + H2O2 [RHEA:15149]
  Cofactors: FMN
  Evidence for the pathway: by sequence model

Sub-pathway: pyridoxal 5'-phosphate from pyridoxine 5'-phosphate
Step 1 of 1: Pyridoxine/pyridoxamine 5'-phosphate oxidase, gene pdxH (BURPS1710b_1061), UniProt Q3JVD0, EC 1.4.3.5
  pyridoxamine 5'-phosphate + O2 + H2O = pyridoxal 5'-phosphate + H2O2 + NH4(+) [RHEA:15817]
  pyridoxine 5'-phosphate + O2 = pyridoxal 5'-phosphate + H2O2 [RHEA:15149]
  Cofactors: FMN
  Evidence for the pathway: by sequence model

Pathway: pyridoxal 5'-phosphate salvage (cofactor metabolism) in Burkholderia pseudomallei (strain 1710b).
